Sphinganine 1-phosphate (cpd00824) in ModelSEED biochemistry

formula C18H39NO5P, charge -1, mass 381.0; SMILES CCCCCCCCCCCCCCC[C@@H](O)[C@@H]([NH3+])COP(=O)([O-])[O-]; InChIKey YHEDRJPUIRMZMP-ZWKOTPCHSA-M

Synonyms: (2S,3R)-2-ammonio-3-hydroxyoctadecyl phosphate; (2S,3R)-2-azaniumyl-3-hydroxyoctadecyl phosphate; (2S,3R)-3-hydroxy-1-(phosphonatooxy)octadecan-2-aminium; DHS-1-P; Dihydrosphingosine 1-phosphate; dihydrosphingosine 1-phosphate

KEGG C01120; MetaCyc CPD-649; ChEBI 57939; BiGG sph1p

Formed in:
- ATP + Sphinganine <=> ADP + H+ + Sphinganine 1-phosphate (rxn02133, EC 2.7.1.91)
- Sphinganine 1-phosphate [inside] <=> Sphinganine 1-phosphate [outside] (rxn13396)
- ATP + DIHYDRO-SPHINGOSINE <=> ADP + H+ + Sphinganine 1-phosphate (rxn38711, EC 2.7.1.91)
Consumed in:
- Sphinganine 1-phosphate <=> Phosphoethanolamine + Hexadecanal (rxn01783, EC 4.1.2.27)
- H2O + Sphinganine 1-phosphate => Phosphate + Sphinganine (rxn04376, EC 3.1.3.-, 3.1.3.4)
- Sphinganine 1-phosphate <=> Phosphoethanolamine + C16-aldehyde (rxn12895)
- H2O + Sphinganine 1-phosphate <=> Phosphate + DIHYDRO-SPHINGOSINE (rxn19467, EC 3.1.3.-)